ZNF764 (Homo sapiens): relations recorded in Comparative Toxicogenomics Database

ZNF764 is affected by N(alpha)-methyl-L-tryptophan [PMID 31054353]; N,N,N',N'-tetrakis(2-pyridylmethyl)ethylenediamine [PMID 12756304]; all-trans-retinoic acid [PMID 23724009]; benzo[a]pyrene [PMID 27901495]; cobalt dichloride [PMID 19376846]; cyclosporin A [PMID 25562108]; dicrotophos [PMID 28302478]; formaldehyde [PMID 20655997]; iron dichloride [PMID 35984750]; methylmercury chloride [PMID 28001369]; ozone [PMID 35430440]; silicon dioxide [PMID 25351596, 34973136]; sunitinib [PMID 31533062]; titanium dioxide [PMID 34973136]; urethane [PMID 28818685]; valproic acid [PMID 25979313, 28001369]; zinc sulfate [PMID 12756304].